EC 3.2.2.5: NAD+ glycohydrolase (BRENDA) (part 3 of 4)
Reaction: NAD+ + H2O = ADP-D-ribose + nicotinamide

Protein in Mus musculus: studied in [Green 1972, Wall 1998, Moreno-Garcia 2004, Krebs 2005, Moreno-Garcia 2005, Iqbal 2006, Ceni 2006]; CD38-deficient strain, bifunctional enzyme, distinct from CD157 and CD38 [Ceni 2003]; isoform CD38 [Iqbal 2007, Hara-Yokoyama 2008, Partida-Sanchez 2007]
Natural substrates and products in Mus musculus: NAD+ + H2O -> ADPribose + nicotinamide [Green 1972, Wall 1998]; NAD+ + H2O -> ADP-ribose + nicotinamide [Ceni 2003]; CD38 controls ADP-ribosyltransferase-2-catalyzed ADP-ribosylation of T cell surface proteins [Krebs 2005]; enzyme-mediated inhibition of osteoclastogenesis is related to its NADase activity, not its ADPribosyl cyclase activity [Iqbal 2006]; CD38 rather than poly-ADP-ribose polymerase PARP-1, is an important source of ADP-ribose in mouse neutrophils and dendritic cells that use ADP-ribose as a secong messenger. ADP-ribose controls calcium influx and chemotaxis when cells are activated through chemokine receptors that rely on CD38 and cyclic ADP-ribose for activity [Partida-Sanchez 2007]
Substrates and products in Mus musculus: the ADP-ribosyl cyclase activity shows identical properties and is inseparable, thus the enzyme is bifunctional one [Ceni 2003]; NAD+ + H2O -> ADP-ribose + nicotinamide (low activity in CD38-deficient cell membranes at all developmental stages) [Ceni 2003]
Activators (+) in Mus musculus: guanosine 5'-O-(3-thiotriphosphate) (enzyme may be regulated by a G protein-dependent mechanism) [Ceni 2003]; increase in activity ba Triton X-100 treatment due to solubilization from the cells [Ceni 2003]; monoclonal antibody clone 90 (stimulates the NAD+ glycohydrolase activity of the isolated extracellular domain of CD38, little effect on cell-surface CD38. No effect on cyclase activity of enzyme) [Hara-Yokoyama 2008]
Inhibitors (-) in Mus musculus: nuclear membrane NADase is insensitiv to 1 M NaCl [Green 1972]; NaCl (0.5 M or more, 65% loss in activity, irreversible, DNA associated NADase) [Green 1972]; nicotinamide (0.33 mM, 50% inhibition) [Green 1972]; Zn2+ (about 80% inhibition at 1 mM) [Ceni 2003]; monoclonal antibody CS/2 (inhibits the NAD+ glycohydolase activity of both the isolated extracellular domain of CD38 and cell-surface CD38, non-competitive. No effect on cyclase activity of enzyme) [Hara-Yokoyama 2008]
Ki in Mus musculus: 0.33 mM for nicotinamide [Green 1972]
Localisation in Mus musculus: nucleus [Green 1972]; intracellular [Ceni 2003]; membrane (no solubilization by phosphatidylinositol-specific phospholipase C or 0.5 M KCl, but by Triton X-100) [Ceni 2003]; cell surface [Moreno-Garcia 2004]; plasma membrane (appropriate assembly of CD38 homodimers may play an important role in stabilizing CD38 on the plasma membrane of B cells) [Moreno-Garcia 2004]; plasma membrane (localized to plasma membrane but not to intracellular membrane) [Moreno-Garcia 2005]
Source tissue in Mus musculus: Ehrlich ascites carcinoma cell [Green 1972]; brain (CD38-deficient strain) [Ceni 2003]; nerve cell [Ceni 2003]; B-lymphocyte (surface) [Moreno-Garcia 2004]; B-lymphocyte [Moreno-Garcia 2005]; macrophage (from bone marrow. Tumor necrosis factor alpha upregulates CD38. Induced CD38 expression enhances inflammatory gene expression by decreasing ERK1/2 phosphorylation and increasing NF kappaB activation. It negatively affects the expression of osteoclast markers. CD38 may reduce osteoclastogenesis and increase inflammatory gene induction by decreasing cellular histone deacetylase activity) [Iqbal 2007]; bone marrow (TRAP(+) osteoclast formation is inhibitied by exogenous addition of enzyme or of ADPribose) [Iqbal 2006]; brain (neonatal and adult brain. Brain content of cyclic ADP-ribose is independent of the presence of enzyme) [Ceni 2006]; dendritic cell [Partida-Sanchez 2007]; neutrophil (bone marrow neutrophil) [Partida-Sanchez 2007]
Variants in Mus musculus: synaptosomes of enzyme knock-out mutant animals contain high ADP-ribosyl cyclase activities [Ceni 2006]
Subunits in Mus musculus: dimer (CD38 is expressed as noncovalently associated homodimer on the surface of murine B lymphocytes) [Moreno-Garcia 2004]
pH optimum in Mus musculus: 6.3-7 (nuclear membrane) [Green 1972]; 6.6-7.1 (DNA associated NADase) [Green 1972]; 6 (in presence of EDTA) [Ceni 2003]
Temperature optimum in Mus musculus: 32 °C (assay at) [Ceni 2003]
Thermal stability in Mus musculus: 45 °C (2 min, 100% inactivation, DNA associated NADase) [Green 1972]; 45 °C (5 min, stable, nuclear membrane NADase) [Green 1972]
Stability in Mus musculus: chromatin NADase is sensitiv to Dnase [Green 1972]
Cloning in Mus musculus: expression of extracellular region of CD38 in Drosophila S2 cells [Hara-Yokoyama 2008]
Purification in Mus musculus: partial [Green 1972]
Application in Mus musculus: medicine (tumor necrosis factor alpha upregulates CD38. Induced CD38 expression enhances inflammatory gene expression by decreasing ERK1/2 phosphorylation and increasing NF kappaB activation. It negatively affects the expression of osteoclast markers. CD38 may reduce osteoclastogenesis and increase inflammatory gene induction by decreasing cellular histone deacetylase activity) [Iqbal 2007]; medicine (CD38 rather than poly-ADP-ribose polymerase PARP-1, is an important source of ADP-ribose in mouse neutrophils and dendritic cells that use ADP-ribose as a secong messenger. ADP-ribose controls calcium influx and chemotaxis when cells are activated through chemokine receptors that rely on CD38 and cyclic ADP-ribose for activity) [Partida-Sanchez 2007]
Names used in Mus musculus: ADP-ribosyl cyclase/NAD+-glycohydrolase [Ceni 2003]; CD38 [Moreno-Garcia 2004, Moreno-Garcia 2005]; ecto-NAD-glycohydrolase [Krebs 2005]

Protein in Bungarus fasciatus: studied in [Anderson 1986b, Price 1989, Anderson 1984, Yost 1981]
Natural substrates and products in Bungarus fasciatus: NAD+ + H2O -> ADPribose + nicotinamide [Anderson 1986b, Price 1989, Anderson 1984, Yost 1981]
Substrates and products in Bungarus fasciatus: 3-acetylpyridine + H2O -> ? [Anderson 1986b]; 3-aminopyridine + H2O -> ? [Anderson 1986b]; 3-methylpyridine + H2O -> ? [Anderson 1986b]; 3-pyridylacetonitrile + H2O -> ? [Anderson 1986b]; 3-pyridylcarbinol + H2O -> ? [Anderson 1986b]; alcoholysis of NAD to form O-alkyl-ADP-ribosides, ADP-ribosylation of imidazole derivates [Anderson 1986b]; pyridine + H2O -> ? [Anderson 1986b]; 3-acetylpyridine adenine dinucleotide + H2O -> ? [Price 1989, Yost 1981]; 3-acetylpyridine hypoxanthine dinucleotide + H2O -> ? [Price 1989]; NADP+ + H2O -> phospho-ADPribose + nicotinamide [Price 1989, Yost 1981]; nicotinamide ethenoadenine dinucleotide + H2O -> ? [Price 1989, Yost 1981]; nicotinamide guanine dinucleotide + H2O -> ? [Price 1989, Yost 1981]; nicotinamide hypoxanthine dinucleotide + H2O -> ? [Price 1989, Yost 1981]; thioNAD+ + H2O -> ? [Price 1989, Yost 1981]; thioNADP+ + H2O -> ? [Price 1989, Yost 1981]
Inhibitors (-) in Bungarus fasciatus: ADP [Anderson 1986b]; ADPribose [Anderson 1986b, Price 1989]; AMP [Anderson 1986b]; variety of pyridine bases, pyridine nucleotides [Anderson 1986b]; nicotinamide [Price 1989]; Procion Blue HB [Price 1989]
KM in Bungarus fasciatus: 0.014 mM for NAD+ [Anderson 1986b, Yost 1981]; 1.4 mM for Pyridine [Anderson 1986b]; 3.2 mM for 3-aminopyridine [Anderson 1986b]; 6.1 mM for 3-pyridylacetonitrile [Anderson 1986b]; 6.5 mM for 3-methylpyridine [Anderson 1986b]; 7.9 mM for 3-Pyridylcarbinol [Anderson 1986b]; 20 mM for 3-acetylpyridine [Anderson 1986b]; 0.005 mM for NADP+ [Price 1989, Yost 1981]; 0.005 mM for nicotinamide hypoxanthine dinucleotide [Price 1989, Yost 1981]; 0.01 mM for thioNADP+ [Price 1989, Yost 1981]; 0.011 mM for thioNAD+ [Price 1989, Yost 1981]; 0.02 mM for Nicotinamide ethenoadenine dinucleotide [Price 1989, Yost 1981]; 0.027 mM for 3-acetylpyridine adenine dinucleotide [Price 1989, Yost 1981]; 0.032 mM for nicotinamide guanine dinucleotide [Price 1989, Yost 1981]
Specific activity in Bungarus fasciatus: 1320 µmol/min/mg [Anderson 1986b, Price 1989]; 3.7 µmol/min/mg [Anderson 1984]
Localisation in Bungarus fasciatus: extracellular [Price 1989]
Source tissue in Bungarus fasciatus: venom [Anderson 1986b, Price 1989, Anderson 1984, Yost 1981]
Subunits in Bungarus fasciatus: dimer (2 * 62000, SDS-PAGE) [Anderson 1986b, Yost 1981]
Molecular weight in Bungarus fasciatus: 62000 Da (2 * 62000, SDS-PAGE) [Anderson 1986b, Yost 1981]; 125000 Da (gel filtration) [Price 1989]; 125000 Da [Yost 1981]
pH optimum in Bungarus fasciatus: 7.5 [Anderson 1986b, Price 1989, Yost 1981]
Storage in Bungarus fasciatus: 4°C, 7 days [Anderson 1984]

Protein in Oryctolagus cuniculus: studied in [Mellors 1975, Kim 1993, Nam 2014]
Natural substrates and products in Oryctolagus cuniculus: NAD+ + H2O -> ADPribose + nicotinamide [Mellors 1975, Kim 1993]; NAD+ + H2O -> ADP-D-ribose + nicotinamide [Nam 2014]
Substrates and products in Oryctolagus cuniculus: NADP+ + H2O -> phospho-ADPribose + nicotinamide [Mellors 1975]; 3-acetylpyridine hypoxanthine dinucleotide + H2O -> ? [Kim 1993]
Inhibitors (-) in Oryctolagus cuniculus: HgCl2 [Mellors 1975]; nicotinamide [Mellors 1975, Kim 1993]; ADPribose [Kim 1993]; isoniazid [Kim 1993]
KM in Oryctolagus cuniculus: 0.043 mM for NAD+ [Kim 1993]
Specific activity in Oryctolagus cuniculus: 74.5 µmol/min/mg (purified native enzyme from reticulocytes, pH 7.5, 37°C) [Nam 2014]
Function in Oryctolagus cuniculus: malfunction (shRNA-mediated knockdown of the NADase in bone marrow cells results in a reduction of erythroid colony formation and an increase in NAD level, and treatment of the bone marrow cells with NAD, nicotinamide, or nicotinamide riboside, which induce an increase in NAD content, results in a significant decrease in erythroid progenitors) [Nam 2014]; the catalytic glutamine 218 of NADase is a crucial residue for NADase activity [Nam 2014]; physiological function (the enzyme may play a critical role in regulating erythropoiesis of hematopoietic stem cells by modulating intracellular NAD+) [Nam 2014]
Localisation in Oryctolagus cuniculus: lysosome [Mellors 1975]; microsome [Mellors 1975]; cell surface (NADase is a glycosylated, glycosylphosphatidylinositol-anchored cell surface protein) [Nam 2014]
Source tissue in Oryctolagus cuniculus: liver [Mellors 1975]; erythrocyte [Kim 1993]; bone marrow cell [Nam 2014]; hematopoietic stem cell [Nam 2014]; intestine [Nam 2014]; not in muscle, heart, brain, kidney, spleen, liver, lung, and testis [Nam 2014]; reticulocyte [Nam 2014]
Post-translational modification in Oryctolagus cuniculus: glycoprotein [Kim 1993]; glycoprotein (the NADase is glycosylated) [Nam 2014]; side-chain modification (the enzyme is a glycosylphosphatidylinositol-anchored cell surface protein) [Nam 2014]
Variants in Oryctolagus cuniculus: sh-RNA-mediated enzyme knockdown in HEK293 cells using shRNA-expressing lentivirus [Nam 2014]; Q218A (site-directed mutagenesis) [Nam 2014]; Q218D (site-directed mutagenesis, loss of NADase activity without increase in ADP-ribosyltransferase activity) [Nam 2014]; Q218E (site-directed mutagenesis, loss of NADase activity and increase in ADP-ribosyltransferase activity) [Nam 2014]
Subunits in Oryctolagus cuniculus: x * 40000, SDS-PAGE, x * 32769, sequence calculation [Nam 2014]
Molecular weight in Oryctolagus cuniculus: 63000 Da (gel filtration) [Kim 1993]; 32769 Da (x * 40000, SDS-PAGE, x * 32769, sequence calculation) [Nam 2014]; 40000 Da (x * 40000, SDS-PAGE, x * 32769, sequence calculation) [Nam 2014]
pH optimum in Oryctolagus cuniculus: 6 [Mellors 1975]; 7 (broad pH-optimum) [Kim 1993]; 7.5 (assay at) [Nam 2014]
Temperature optimum in Oryctolagus cuniculus: 37 °C (assay at) [Nam 2014]
Thermal stability in Oryctolagus cuniculus: 50 °C (10 min, loss of 50% of activity) [Kim 1993]
Storage in Oryctolagus cuniculus: -20°C, 6 months, phosphate buffer, 30%, w/v glycerol [Kim 1993]
Cloning in Oryctolagus cuniculus: DNA and amino acid sequence determination and analysis, genomic structure, recombinant expression of FLAG-tagged wild-type and mutant enzymes in HEK293 cells [Nam 2014]
Purification in Oryctolagus cuniculus: native enzyme 81fold from reticulocytes, by lipid extracction, affinity and hydrophobic interaction chromatography, and gel filtration [Nam 2014]
Names used in Oryctolagus cuniculus: NAD glycohydrolase [Nam 2014]; NADase [Nam 2014]

Protein in Aplysia californica: mollusc [Hellmich 1991]; bifunctional adenosine 5-diphosphate ribosyl cyclase/NAD+ glycohydrolase [Zhang 2007]; studied in [Liu 2009]
Reaction and mechanism in Aplysia californica: NAD+ + H2O = ADP-D-ribose + nicotinamide + H+ (reaction mechanism, and structure-function relationship, overview) [Liu 2009]
Natural substrates and products in Aplysia californica: NAD+ + H2O -> cADPribose + nicotinamide [Hellmich 1991]; Phe174 in ADP-ribosyl cyclase, ADPRC, is a critical residue in directing the folding of the substrate during the cyclization reaction. Thus, a point mutation of Phe174 to glycine can turn ADPRC from a cyclase toward an NADase, overview [Liu 2009]
Substrates and products in Aplysia californica: 2-fluoro-NAD+ + H2O -> 2-fluoro-ADP-ribose + nicotinamide (in presence of methanol, formation of methanolysis product beta-1''-O-methyl 2-fluoro-ADP-ribose, with a preference for methanolysis over hydrolysis of 100:1) [Zhang 2007]; NAD+ + H2O -> ADP-ribose + nicotinamide [Zhang 2007]; substrate binding structure of wild-type and mutant enzymes, overview [Liu 2009]
KM in Aplysia californica: 0.7 mM for NAD+ [Hellmich 1991]; 0.0046 mM for NAD+ (pH 7.4) [Zhang 2007]; 0.016 mM for 2-fluoro-NAD+ (pH 7.4) [Zhang 2007]
kcat in Aplysia californica: 442 s-1 for NAD+ [Hellmich 1991]
Specific activity in Aplysia californica: 126 µmol/min/mg [Hellmich 1991]
Function in Aplysia californica: structural determinants for the functional evolution from a cyclase to a hydrolase, overview [Liu 2009]
Source tissue in Aplysia californica: ovary [Hellmich 1991]; testis [Hellmich 1991]
Variants in Aplysia californica: E179G (site-directed mutagenesis) [Liu 2009]; F174G (site-directed mutagenesis, the point mutation F174G can turn ADP-ribosyl cyclase from a cyclase toward an NADase, overview) [Liu 2009]
Molecular weight in Aplysia californica: 29000 Da (2-D gel separation) [Hellmich 1991]
pH optimum in Aplysia californica: 8 (assay at) [Liu 2009]
Crystal structure in Aplysia californica: purified recombinant wild-type and mutant enzymes, mixing of 0.001 ml of protein sample with 0.001 ml of precipitant solution containing 0.1 M imidazole, pH 7.5, and 12-24% PEG 4000, X-ray diffraction structure determination and analysis at 1.75-2.18 A resolution [Liu 2009]
Cloning in Aplysia californica: expression of wild-type and mutant enzymes in Pichia pastoris [Liu 2009]
Purification in Aplysia californica: wild-type and mutant enzymes by anion exchange chromatography [Liu 2009]
Names used in Aplysia californica: ADPRC [Liu 2009]

Protein in Bacillus subtilis: studied in [Everse 1986, Price 1989, Everse 1975]
Natural substrates and products in Bacillus subtilis: NAD+ + H2O => ADPribose + nicotinamide [Everse 1986, Price 1989, Everse 1975]
Substrates and products in Bacillus subtilis: NADP+ + H2O => phospho-ADPribose + nicotinamide [Everse 1986]; NADP+ + H2O -> phospho-ADPribose + nicotinamide [Price 1989]
Inhibitors (-) in Bacillus subtilis: 3-acetylpyridine [Everse 1986]; nicotinylhydroxamic acid derivates of NAD+ [Everse 1986]; thioNAD+ [Everse 1986]
KM in Bacillus subtilis: 0.55 mM for NAD+ [Everse 1986]; 0.5 mM for NAD+ [Price 1989]
kcat in Bacillus subtilis: 0.358 s-1 for NAD+ [Everse 1986]
Specific activity in Bacillus subtilis: 850 µmol/min/mg [Everse 1986]
Localisation in Bacillus subtilis: soluble [Price 1989]
Post-translational modification in Bacillus subtilis: glycoprotein (52.8% carbohydrate) [Everse 1986]; glycoprotein [Everse 1975]
Molecular weight in Bacillus subtilis: 26200 Da (ultracentrifugation) [Everse 1986]; 24000 Da [Price 1989]; 24000 Da (gel filtration) [Everse 1975]; 26200 Da [Everse 1975]
Thermal stability in Bacillus subtilis: stable to heat, activation of enzyme through boiling [Everse 1986]
Storage in Bacillus subtilis: -20°C, over 1 year [Everse 1986]; 4°C, several months [Everse 1986]

Protein in Neurospora crassa: studied in [Price 1989, Everse 1975, Menegus 1981, Pace 1997, Cho 1998, Kirchberger 2006]
Natural substrates and products in Neurospora crassa: NAD+ + H2O => ADPribose + nicotinamide [Price 1989, Everse 1975, Menegus 1981, Pace 1997]; NAD+ + H2O -> ADPribose + nicotinamide [Cho 1998]
Substrates and products in Neurospora crassa: NADP+ + H2O -> phospho-ADPribose + nicotinamide [Price 1989]; no substrate: cyclic ADP-ribose; products: (not stated) [Kirchberger 2006]
Activators (+) in Neurospora crassa: dioxane (up to 0.05 mM dioxane produces the more active monomeric form of the NADase) [Pace 1997]
Inhibitors (-) in Neurospora crassa: dioxane (more than 0.05 mM inhibit the activity) [Pace 1997]; aliphatic amines and carboxylic acids are noncompetitive inhibitors [Pace 1997]
KM in Neurospora crassa: 0.5 mM for NAD+ [Price 1989]
Specific activity in Neurospora crassa: 51 µmol/min/mg [Menegus 1981]
Localisation in Neurospora crassa: soluble [Price 1989]
Post-translational modification in Neurospora crassa: glycoprotein [Everse 1975, Menegus 1981]
Subunits in Neurospora crassa: dimer [Pace 1997]
Molecular weight in Neurospora crassa: 31000 Da [Price 1989]; 36500 Da [Price 1989]; 31000 Da (gel filtration) [Everse 1975]; 36500 Da (ultracentrifugation) [Everse 1975]

Protein in Aliivibrio fischeri: hvn (Q56685), hvnB (Q9F0R5) (hvn (Q56685): isolated from Euprymna scolopes, genes hvnA and hvnB; hvnB (Q9F0R5): isolated from Euprymna scolopes light organ, genes hvnA and hvnB) [Stabb 2001]
Substrates and products in Aliivibrio fischeri: 1,N6-etheno-NAD+ + H2O -> ? [Stabb 2001]; NAD+ + H2O -> ADP-ribose + nicotinamide (product: ADP-ribose reacts further with polyarginine, polyhistidine, or polylysine) [Stabb 2001]; NAD+ + H2O -> ADP-ribose + nicotinamide (product: ADP-ribose reacts spontaneously with polyarginine, polyhistidine, or polylysine) [Stabb 2001]
Inhibitors (-) in Aliivibrio fischeri: hydroxylamine (inhibits the reaction between ADP-ribose and polypeptides) [Stabb 2001]
Localisation in Aliivibrio fischeri: extracellular (secretion) [Stabb 2001]
Variants in Aliivibrio fischeri: construction of inactive hvnA/hvnB null mutant [Stabb 2001]
Subunits in Aliivibrio fischeri: x * 32000, recombinant enzyme HvnB, SDS-PAGE [Stabb 2001]
Molecular weight in Aliivibrio fischeri: 32000 Da (x * 32000, recombinant enzyme HvnB, SDS-PAGE) [Stabb 2001]
pH optimum in Aliivibrio fischeri: 7 (assay at) [Stabb 2001]
Temperature optimum in Aliivibrio fischeri: 30 °C (assay at) [Stabb 2001]
Cloning in Aliivibrio fischeri: gene hvnA, part of a four gene operon, and monocistronic gene hvnB, DNA and amino acid sequence determination and analysis, expression in Escherichia coli DH5alpha and BW23474 [Stabb 2001]
Purification in Aliivibrio fischeri: native enzymes partially from culture supernatant, recombinant enzymes from Escherichia coli [Stabb 2001]
Names used in Aliivibrio fischeri: HvnA [Stabb 2001]; HvnB [Stabb 2001]; NAD+-glycohydrolase [Stabb 2001]; NADase [Stabb 2001]

Protein in Streptococcus pyogenes serotype M3: A0A0H2UTN5 (gene spn or SpyM3_0128) [Yoon 2013]; A0A0H2UTN5 [Sharma 2016]
Natural substrates and products in Streptococcus pyogenes serotype M3: NAD+ + H2O -> ADP-D-ribose + nicotinamide [Yoon 2013]
Substrates and products in Streptococcus pyogenes serotype M3: lack of ADP-ribosyltransferase activity of the enzyme [Yoon 2013]
Inhibitors (-) in Streptococcus pyogenes serotype M3: Streptococcal NAD glycohydrolase inhibitor (the ifs gene, or SpyM3_0129, encodes an endogenous competitive inhibitor for the enzyme. IFS is localized intracellularly and forms a complex with the enzyme. This intracellular complex must be dissociated during export through the cell envelope. The interface between SPNct and IFS is highly rich in water molecules, binding structure, overview) [Yoon 2013]
Function in Streptococcus pyogenes serotype M3: physiological function (the enzyme is one of the virulence factors produced by Streptococcus pyogenes, which injects the enzyme into the cytosol of an infected host cell using the cytolysin-mediated translocation pathway. For the export of the enzyme through the cell envelope, the intracellular complex with inhibitor IFN must be dissociated) [Yoon 2013]; physiological function (anthrax toxin-mediated delivery of NADase in an amount comparable to that observed during in vitro infection with live group A Streptococcus rescues the defective intracellular survival of NADase-deficient group A Streptococcus and increases the survival of streptolysin-deficient group A Streptococcus) [Sharma 2016]
Localisation in Streptococcus pyogenes serotype M3: the enzyme is injected across the host cell membrane into the cytoplasm through streptolysin O, a member of a large family of pore-forming toxins and cholesterol-dependent cytolysins [Yoon 2013]
Subunits in Streptococcus pyogenes serotype M3: x * 49000, recombinant His6-tagged enzyme, SDS-PAGE [Yoon 2013]
Molecular weight in Streptococcus pyogenes serotype M3: 49000 Da (x * 49000, recombinant His6-tagged enzyme, SDS-PAGE) [Yoon 2013]
Crystal structure in Streptococcus pyogenes serotype M3: purified recombinant selenomethionine-labeled enzyme C-terminal domain (residues 193-451) in complex with the full-length inhibitor IFS, sitting drop vapor-diffusion method, mixing of 0.001 ml of protein solution with 0.001 ml of reservoir solution of 20% w/v tacsimate, pH 4.0, and 20% w/v PEG 3350, 22°C, X-ray diffraction structure determination and analysis at 1.70 A resolution, single-wavelength anomalous diffraction, modelling [Yoon 2013]
Cloning in Streptococcus pyogenes serotype M3: co-expression of N-terminally His6-tagged enzyme with inhibitor IFS in Escherichia coli strain Rosetta2 (DE3) [Yoon 2013]
Purification in Streptococcus pyogenes serotype M3: recombinant N-terminally His6-tagged enzyme from Escherichia coli strain Rosetta2 (DE3) by nickel affinity chromatography and gel filtration [Yoon 2013]; method for purification of enzymatically active NADase fused to an amino-terminal fragment of anthrax toxin lethal factor [Sharma 2016]
Application in Streptococcus pyogenes serotype M3: analysis (NADase fused to an amino-terminal fragment of anthrax toxin lethal factor is translocated across a synthetic lipid bilayer in vitro in the presence of anthrax toxin protective antigen in a pH-dependent manner. Exposure of human oropharyngeal keratinocytes to the fused NADase in the presence of protective antigen results in cytosolic delivery of NADase activity, inhibition of protein synthesis, and cell death) [Sharma 2016]
Names used in Streptococcus pyogenes serotype M3: beta-NAD+glycohydrolase [Yoon 2013]; SPN [Yoon 2013]

Protein in Sus scrofa: studied in [Price 1989, Tono-Oka 2002]
Natural substrates and products in Sus scrofa: NAD+ + H2O -> ADPribose + nicotinamide [Price 1989]
Substrates and products in Sus scrofa: NADP+ + H2O -> phospho-ADPribose + nicotinamide [Price 1989]; NAD+ + H2O -> adenosine + nicotinamide + ? (solubilized enzyme form sNADase, unusual cleavage reaction, no hydrolysis of the labile quarternary nicotinamide-ribose pyridinium linkage) [Tono-Oka 2002]
KM in Sus scrofa: 0.065 mM for NAD+ [Price 1989]
Specific activity in Sus scrofa: 7600 µmol/min/mg (brain) [Price 1989]
Localisation in Sus scrofa: microsome [Price 1989]; membrane (bound) [Tono-Oka 2002]
Source tissue in Sus scrofa: brain [Price 1989, Tono-Oka 2002]
pH optimum in Sus scrofa: 7.2 (assay at) [Tono-Oka 2002]
Temperature optimum in Sus scrofa: 37 °C (assay at) [Tono-Oka 2002]
Purification in Sus scrofa: particulate pNADase from brain, solubilization to give soluble sNADase [Tono-Oka 2002]
Names used in Sus scrofa: pNADase [Tono-Oka 2002]; sNADase [Tono-Oka 2002]

Protein in Canis lupus familiaris: studied in [Wall 1998, Smyth 2006]
Natural substrates and products in Canis lupus familiaris: NAD+ + H2O -> ADPribose + nicotinamide [Wall 1998]; NAD+ + H2O -> ADP-ribose + nicotinamide (CD38 is a multifunctional enzyme involved in the degradation of beta-nicotinamide adenine dinucleotide. the beta-nicotinamide adenine dinucleotide/CD38 system may provide new mechanisms in autonomic neurovascular control) [Smyth 2006]
Inhibitors (-) in Canis lupus familiaris: pseudocarba-NAD+ [Wall 1998]
Localisation in Canis lupus familiaris: membrane [Smyth 2006]; nerve terminal [Smyth 2006]
Source tissue in Canis lupus familiaris: spleen [Wall 1998]; mesenteric artery (CD38 is localized in or on sympathetic nerve terminals of this blood vessel) [Smyth 2006]; mesenteric vein (CD38 is localized in or on sympathetic nerve terminals of this blood vessel) [Smyth 2006]; nerve (sympathic nerve terminal of mesenteric artery or vein) [Smyth 2006]
Names used in Canis lupus familiaris: CD38 (multifunctional enzyme) [Smyth 2006]

References:
[Everse 1986] Everse, K.E.; Everse, J.; Simeral, L.S. Bacillus subtilis NADase and its specific protein inhibitor (1986), Methods Enzymol., 66, 137-144.
[Anderson 1986b] Anderson, B.M.; Yost, D.A.; Anderson, C.D. Snake venom NAD glycohydrolase: purification, immobilization, and transglycosidation (1986), Methods Enzymol., 122, 173-181.
[Price 1989] Price, S.R.; Pekala, P.H. Pyridine nucleotide-linked glycohydrolases (1989), Coenzymes and cofactors, Glutathione, Chem. Biochem. Med. Aspects Pt. A (Dolphin D, Poulson R, Avromonic O, eds. ) John Wiley & Sons, New York, 2, 514-548.
[Everse 1975] Everse, J.; Everse, K.E.; Kaplan, N.O. The pyridine nucleosidase from Bacillus subtilis and Neurospora crassa (1975), Arch. Biochem. Biophys., 169, 702-713.
[Mellors 1975] Mellors, A.; Lun, A.K.L.; Peled, O.N. Evidence for NAD nucleosidase in rabbit-liver lysosomes (1975), Can. J. Biochem., 53, 143-148.
[Green 1972] Green, S.; Dobrjansky, A. Nicotinamide adenine dinucleotide glycohydrolases from Ehrlich ascites tumor cell nuclei: isolation, partial purification and properties (1972), Biochemistry, 11, 4108-4113.
[Anderson 1984] Anderson, B.M.; Anderson, C.D. Properties and applications of immobilized snake venom NAD glycohydrolase (1984), Anal. Biochem., 140, 250-255.
[Yost 1981] Yost, D.A.; Anderson, B.M. Purification and properties of the soluble NAD glycohydrolase from Bungaris fascilatus venom (1981), J. Biol. Chem., 256, 3647-3653.
[Menegus 1981] Menegus, F.; Pace, M. Purification and some properties of NAD-glycohydrolase from conidia of Neurospora crassa (1981), Eur. J. Biochem., 113, 485-490.
[Wall 1998] Wall, K.A.; Klis, M.; Kornet, J.; Coyle, D.; Ame, J.C.; Jacobson, M.K.; Slama, J.T. Inhibition of the intrinsic NAD+ glycohydrolase activity of CD38 by carbocyclic NAD analougues (1998), Biochem. J., 335, 631-636.
[Pace 1997] Pace, M.; Agnellini, D.; Lippoli, G.; Berger, R.L. Hydrophobic properties of NAD glycohydrolase from Neurospora crassa conidia and interaction with dioxane (1997), Adv. Exp. Med. Biol., 419, 389-397.
[Hellmich 1991] Hellmich, M.R.; Strumwasser, F. Purification and characterization of a molluscan egg-specific NADase, a second messenger enzyme (1991), Cell Regul., 2, 193-202.
[Cho 1998] Cho, Y.S.; Han, M.K.; Kwark, O.S.; Phoe, M.S.; Cha, Y.S.; An, N.H.; Kim, U.H. Auto-ADP-ribosylation of NAD glycohydrolase from Neurospora crassa (1998), Comp. Biochem. Physiol. B, 120, 175-181.
[Kim 1993] Kim, U.H.; Kim, M.K.; Kim, J.S.; Han, M.K.; Park, B.H.; Kim, H.R. Purification and characterization of NAD glycohydrolase from rabbit erythrocytes (1993), Arch. Biochem. Biophys., 305, 147-152.
[Tono-Oka 2002] Tono-Oka, S.; Hatakeyama, M. Unusual enzymatic hydrolysis of NAD by solubilized form of NAD(+) glycohydrolase (2002), Chem. Pharm. Bull., 50, 831-833.
[Stabb 2001] Stabb, E.V.; Reich, K.A.; Ruby, E.G. Vibrio fischeri genes hvnA and hvnB encode secreted NAD(+)-glycohydrolases (2001), J. Bacteriol., 183, 309-317.
[Ceni 2003] Ceni, C.; Muller-Steffner, H.; Lund, F.; Pochon, N.; Schweitzer, A.; De Waard, M.; Schuber, F.; Villaz, M.; Moutin, M.J. Evidence for an intracellular ADP-ribosyl cyclase/NAD+-glycohydrolase in brain from CD38-deficient mice (2003), J. Biol. Chem., 278, 40670-40678.
[Moreno-Garcia 2004] Moreno-Garcia, M.E.; Partida-Sanchez, S.; Primack, J.; Sumoza-Toledo, A.; Muller-Steffner, H.; Schuber, F.; Oppenheimer, N.; Lund, F.E.; Santos-Argumedo, L. CD38 is expressed as noncovalently associated homodimers on the surface of murine B lymphocytes (2004), Eur. J. Biochem., 271, 1025-1034.
[Krebs 2005] Krebs, C.; Adriouch, S.; Braasch, F.; Koestner, W.; Leiter, E.H.; Seman, M.; Lund, F.E.; Oppenheimer, N.; Haag, F.; Koch-Nolte, F. CD38 controls ADP-ribosyltransferase-2-catalyzed ADP-ribosylation of T cell surface proteins (2005), J. Immunol., 174, 3298-3305.
[Moreno-Garcia 2005] Moreno-Garcia, M.E.; Sumoza-Toledo, A.; Lund, F.E.; Santos-Argumedo, L. Localization of CD38 in murine B lymphocytes to plasma but not intracellular membranes [published erratum appears in Mol. Immunol., 42; 1417 (2005)] (2005), Mol. Immunol., 42, 703-711.
[Smyth 2006] Smyth, L.M.; Breen, L.T.; Yamboliev, I.A.; Mutafova-Yambolieva, V.N. Novel localization of CD38 in perivascular sympathetic nerve terminals (2006), Neuroscience, 139, 1467-1477.
[Iqbal 2007] Iqbal, J.; Zaidi, M. CD38 is required for priming by TNF-alpha: a mechanism for extracellular coordination of cell fate (2007), Am. J. Physiol. Renal Physiol., 292, F1283-F1290.
[Iqbal 2006] Iqbal, J.; Zaidi, M. Extracellular NAD+ metabolism modulates osteoclastogenesis (2006), Biochem. Biophys. Res. Commun., 349, 533-539.
[Ceni 2006] Ceni, C.; Pochon, N.; Villaz, M.; Muller-Steffner, H.; Schuber, F.; Baratier, J.; De Waard, M.; Ronjat, M.; Moutin, M.J. The CD38-independent ADP-ribosyl cyclase from mouse brain synaptosomes: a comparative study of neonate and adult brain (2006), Biochem. J., 395, 417-426.
[Zhang 2007] Zhang, B.; Muller-Steffner, H.; Schuber, F.; Potter, B.V. Nicotinamide 2-fluoroadenine dinucleotide unmasks the NAD+ glycohydrolase activity of Aplysia californica adenosine 5-diphosphate ribosyl cyclase (2007), Biochemistry, 46, 4100-4109.
[Kirchberger 2006] Kirchberger, T.; Wagner, G.; Xu, J.; Cordiglieri, C.; Wang, P.; Gasser, A.; Fliegert, R.; Bruhn, S.; Fluegel, A.; Lund, F.E.; Zhang, L.H.; Potter, B.V.; Guse, A.H. Cellular effects and metabolic stability of N1-cyclic inosine diphosphoribose and its derivatives (2006), Br. J. Pharmacol., 149, 337-344.
[Hara-Yokoyama 2008] Hara-Yokoyama, M.; Kimura, T.; Kaku, H.; Wakiyama, M.; Kaitsu, Y.; Inoue, M.; Kusano, S.; Shirouzu, M.; Yokoyama, S.; Katada, T.; Hirabayashi, Y.; Takatsu, K.; Yanagishita, M. Alteration of enzymatic properties of cell-surface antigen CD38 by agonistic anti-CD38 antibodies that prolong B cell survival and induce activation (2008), Int. Immunopharmacol., 8, 59-70.
[Partida-Sanchez 2007] Partida-Sanchez, S.; Gasser, A.; Fliegert, R.; Siebrands, C.C.; Dammermann, W.; Shi, G.; Mousseau, B.J.; Sumoza-Toledo, A.; Bhagat, H.; Walseth, T.F.; Guse, A.H.; Lund, F.E. Chemotaxis of mouse bone marrow neutrophils and dendritic cells is controlled by ADP-ribose, the major product generated by the CD38 enzyme reaction (2007), J. Immunol., 179, 7827-7839.
[Liu 2009] Liu, Q.; Graeff, R.; Kriksunov, I.A.; Jiang, H.; Zhang, B.; Oppenheimer, N.; Lin, H.; Potter, B.V.; Lee, H.C.; Hao, Q. Structural basis for enzymatic evolution from a dedicated ADP-ribosyl cyclase to a multifunctional NAD hydrolase (2009), J. Biol. Chem., 284, 27637-27645.
[Nam 2014] Nam, T.S.; Park, K.H.; Shawl, A.I.; Kim, B.J.; Han, M.K.; Kim, Y.; Moss, J.; Kim, U.H. Critical role for NAD glycohydrolase in regulation of erythropoiesis by hematopoietic stem cells through control of intracellular NAD content (2014), J. Biol. Chem., 289, 16362-16373.
[Yoon 2013] Yoon, J.Y.; An, D.R.; Yoon, H.J.; Kim, H.S.; Lee, S.J.; Im, H.N.; Jang, J.Y.; Suh, S.W. High-resolution crystal structure of Streptococcus pyogenes beta-NAD+ glycohydrolase in complex with its endogenous inhibitor IFS reveals a highly water-rich interface (2013), J. Synchrotron Radiat., 20, 962-967.
[Sharma 2016] Sharma, O.; OSeaghdha, M.; Velarde, J.J.; Wessels, M.R. NAD+-glycohydrolase promotes intracellular survival of group A Streptococcus (2016), PLoS Pathog., 12, e1005468 .